Ortholog: thiazole tautomerase (transcriptional regulator TenI)
KEGG ortholog K10810
Symbol: tenI
EC: 5.3.99.10

## Reactions catalysed
- 2-[(2R,5Z)-2-Carboxy-4-methylthiazol-5(2H)-ylidene]ethyl phosphate <=> 2-(2-Carboxy-4-methylthiazol-5-yl)ethyl phosphate (R09977)

## Pathways
- Thiamine metabolism (map00730)
- Metabolic pathways (map01100)
- Biosynthesis of cofactors (map01240)

## Modules
- Thiamine biosynthesis, prokaryotes, AIR (+ DXP/glycine) => TMP/TPP (M00895)

## Functional classification
- KEGG Orthology (KO) > Brite Hierarchies > Protein families: genetic information processing > Transcription factors
- Enzymes > 5. Isomerases > 5.3  Intramolecular oxidoreductases > 5.3.99  Other intramolecular oxidoreductases > 5.3.99.10  thiazole tautomerase
- Transcription factors > Prokaryotic type > Other transcription factors > Others

## Genes in model organisms
- Bacillus subtilis subsp. subtilis 168: tenI

## Cross-references
- COG: COG0352

## References
- Hazra AB et al. A missing enzyme in thiamin thiazole biosynthesis: identification of TenI as a thiazole tautomerase. J Am Chem Soc 133:9311-9 (2011) doi:10.1021/ja1110514
